# Klf9 (Kruppel-like transcription factor 9)

Organism: Mus musculus
Source: TRRUST v2
Content: regulatory links found by sentence-based text mining and checked by hand

Repressed targets (1):
- Txnrd2 (thioredoxin reductase 2): PMID 24613345
